Pathway figure: Cleavage of DFNA5 by caspase-3 during apoptosis mediates progression to secondary necrotic/pyroptotic cell death
Paper: Cleavage of DFNA5 by caspase-3 during apoptosis mediates progression to secondary necrotic/pyroptotic cell death. Corey Rogers, et al. Nat Commun. 2017;8:14128. PMC5216131, F9
Possible Homo sapiens genes, matched automatically to the figure's text: CYCS, GSDME, CASP9, APAF1, IL1A, FADD, AATF, TNFRSF1A, TNFRSF1B, TNFRSF10A, TNFRSF10B, TNFRSF10C, TNFRSF10D, FAS, CUX1, CYTIP, CRTAP

Caption: Various death stimuli or viral infection can lead to permeabilization of the outer mitochondrial membrane causing the release of cytochrome c, which binds to Apaf-1 leading to assembly of the Apaf-1 apoptosome and activation of caspase-9. Within this complex active caspase-9 cleaves procaspase-3 to generate the active caspase-3 heterodimer. Active caspase-3 in turns cleaves DFNA5 at Asp270 to generate the necrotic DFNA5-N fragment which permeabilizes the plasma membrane by forming large pores causing osmotic lysis of the cell and releasing cellular contents including pro-inflammatory mediators and alamins, into the extracellular space. Caspase-3 can also be activated by the death receptor pathway, which is activated by death receptor ligands at the cell membrane. This pathway can potentially lead to caspase-3-mediated processing of DFNA5 and secondary necrosis.
